Organisms with evidence: Arabidopsis thaliana col, Saccharomyces cerevisiae
Source: MetaCyc

Steps:
1. glycine + a [protein]-L-cysteine + NAD+ => ADP-5-ethyl-4-methylthiazole-2-carboxylate + nicotinamide + a [protein]-2-aminoprop-2-enoate + 3 H2O + 2 H+ (EC 2.4.2.60)
   enzyme: cysteine-dependent adenosine diphosphate thiazole synthase [Haloferax volcanii], encoded by thi4 (HVO_0665)
   enzyme: cysteine-dependent adenosine diphosphate thiazole synthase [Saccharomyces cerevisiae], encoded by THI4 (YGR144W)
   enzyme: cysteine-dependent adenosine diphosphate thiazole synthase [Arabidopsis thaliana], encoded by THI1 (At5g54770)
2. ADP-5-ethyl-4-methylthiazole-2-carboxylate + H2O => AMP + 4-methyl-5-(2-phosphooxyethyl)thiazole + CO2 + H+
   enzyme: 4-methyl-5-(2-phosphonooxyethyl)thiazole synthase [Saccharomyces cerevisiae], encoded by THI4 (YGR144W)
   enzyme: 4-methyl-5-(β-hydroxyethyl)thiazole phosphate synthase [Arabidopsis thaliana], encoded by THI1 (At5g54770)

Genes (3): thi4, THI4, THI1

The pathway described above is: thiazole component of thiamine diphosphate biosynthesis III

Identifier: PWY-6909
Pathway class: Thiazole Biosynthesis
Part of: superpathway of thiamine diphosphate biosynthesis III (eukaryotes)
Linked pathways: 4-methyl-5-(2-phosphooxyethyl)thiazole -> thiamine diphosphate biosynthesis IV (eukaryotes)
Expected taxonomic range: Halobacteria; Fungi; Alveolata; Viridiplantae
References: PMID 17174261, 17611796, 11575719, 18652458, 22031445, 18332905, 15326535, 8790291, 7941734, 18048325

Summary:
General Background

Thiamin diphosphate, also known as vitamin B1, is known to play a fundamental role in energy metabolism. It is an essential cofactor for a variety of enzymes such as transketolase, pyruvate dehydrogenase, pyruvate decarboxylase, and α-ketoglutarate dehydrogenase [PMID 15326535]. Its discovery followed from the original early research on the anti-beriberi factor found in rice bran. Beriberi, a neurological disease, was particularly prevalent in Asia, where the refining of rice resulted in the removal of the thiamin-containing husk [Begley96]. Thiamin is synthesized de novo by microorganisms, plants and some lower eukaryotes (e.g. Plasmodium ), but not by higher eukaryotes, which must obtain it through their diet.

About This Pathway

Thiamin phosphate is formed by the coupling of two moieties, the pyrimidine 4-amino-2-methyl-5-diphosphomethylpyrimidine and the thiazole 4-methyl-5-(2-phosphonooxyethyl)thiazole, which are produced by two different pathways. This pathway describes the formation of the thiazole moiety in eukaryotes.

Genetic studies in Saccharomyces cerevisiae have demonstrated that THI4 is the only gene required for thiamin thiazole formation [PMID 7941734]. The donor of the sulphur incorporated in adenylated thiazole was elusive for a long time. It has been shown that THI4 promotes a very unusual chemical reaction in which it acts as a co-substrate and supplies the sulphur through an iron-dependent transfer from an internal cysteine amino acid residue (Cys-205) to the reaction product. The reaction converts Cys-205 to 2-aminoprop-2-enoate and renders THI4 inactive. Hence, THI4 represents a single-turnover (suicide) enzyme [PMID 22031445]. Insofar THI4 resembles another single-turnover enzyme, i.e. 4-amino-2-methyl-5-phosphomethylpyrimidine synthase (THI5) which is involved in the pyrimidine moiety formation in Saccharomyces cerevisiae (see 4-amino-2-methyl-5-phosphomethylpyrimidine biosynthesis (yeast)).

The protein, overexpressed in Escherichia coli, copurified with its product (adenylated thiazole) and two additional adenylated intermediates that shed light on its complex mechanism [PMID 18652458]. Similarly, in the plant Arabidopsis thaliana the multifunctional protein THI1 is sufficient for thiazole production. While it has been shown that NAD and glycine are substrates for the enzyme, the exact source of sulfur is still not known.

The THI1 protein localizes to the chloroplasts, suggesting that this part of the pathway occurs in this organelle [PMID 18048325, 18332905, 17174261, 11575719]. However, THI1 can also localize to the mitochondria [PMID 11575719], and the downstream TPK1 and TPK2 enzymes are both cytosolic in Arabidopsis [PMID 17611796], suggesting that intermediates in the vitamin B1 biosynthesis pathway may need to be transported out of organelles for thiamin diphosphate synthesis to be completed.
